Regulated entity: CDC25C
Type: protein
Organism: Homo sapiens
Identifier: P30307
Protein name: M-phase inducer phosphatase 3

Curated causal relations that act on it:
PP1 (protein family: PPP1CC, PPP1CA, PPP1CB) up-regulates CDC25C by binding.
  Evidence (PMID 14592972; Homo sapiens): Pp1 recognizes cdc25 directly by interacting with a pp1-binding motif in the cdc25 n-terminus.

PPP1CA (Serine/threonine-protein phosphatase PP1-alpha catalytic subunit) up-regulates CDC25C by binding.
  Evidence (PMID 14592972; Homo sapiens): Pp1 recognizes cdc25 directly by interacting with a pp1-binding motif in the cdc25 n-terminus.

ATR (Serine/threonine-protein kinase ATR) up-regulates the activity of CDC25C by phosphorylation at Ser216 (SGLYRSPsMPENLNR).
  Evidence (PMID 28264028; Homo sapiens): We also found that activated ATR phosphorylates CDC25C (Cell Division Cycle 25C) at serine 216, which in turn inactivates the cyclin B1/Cyclin-Dependent Kinase 1(CDK1) complex and induces G2-phase arrest.

CDK1 (Cyclin-dependent kinase 1) up-regulates CDC25C by phosphorylation at Thr67 (LSILSGGtPKRCLDL), Ser214 (SRSGLYRsPSMPENL), Thr48 (VCPDVPRtPVGKFLG), Thr130 (PAQLLCStPNGLDRG), Ser122 (DQHLMKCsPAQLLCS); acting in CyclinB/CDK1.
  Evidence (PMID 10864927; Homo sapiens): Activation of human cdc25c at the g2/m transition occurs concomitantly with phosphorylation of five serine/threonine-proline sites: thr48, thr67, ser122, thr130, and ser214, presumably by cdc2-cyclin b.
  Evidence (PMID 10037602; Homo sapiens): Phosphorylation at thr-48, thr-67, ser-122, thr-130, ser-168 and ser-214 occurs at g2 and g2-m transition and is catalyzed by cdk1. Ser-168 phosphorylation levels are lower than those at the other 5 cdk1 sites. Phosphorylation by cdk1 leads to increased activity.
  Evidence (PMID 8119945; Homo sapiens): Phosphorylation at thr-48, thr-67, ser-122, thr-130, ser-168 and ser-214 occurs at g2 and g2-m transition and is catalyzed by cdk1. Ser-168 phosphorylation levels are lower than those at the other 5 cdk1 sites. Phosphorylation by cdk1 leads to increased activity.

CDK2 (Cyclin-dependent kinase 2) up-regulates CDC25C by phosphorylation at Ser214 (SRSGLYRsPSMPENL); acting in CyclinE/CDK2.
  Evidence (PMID 20530684; Homo sapiens): The cyclin e/cdk2 complex phosphorylates cdc25c on ser(214), leading to its premature activation, which coincides with higher cyclin b/cdk1 and polo-like kinase 1 (plk1) activities in an s-phase-enriched population that result in faster mitotic entry.

CyclinB/CDK1 (complex: CDK1, CCNB1) up-regulates CDC25C by phosphorylation at Thr48 (VCPDVPRtPVGKFLG), Ser214 (SRSGLYRsPSMPENL), Thr130 (PAQLLCStPNGLDRG), Ser122 (DQHLMKCsPAQLLCS), Thr67 (LSILSGGtPKRCLDL).
  Evidence (PMID 10864927; Homo sapiens): Activation of human cdc25c at the g2/m transition occurs concomitantly with phosphorylation of five serine/threonine-proline sites: thr48, thr67, ser122, thr130, and ser214, presumably by cdc2-cyclin b.

CyclinB/CDK1 (complex: CDK1, CCNB1) up-regulates the activity of CDC25C by phosphorylation.
  Evidence (PMID 10913154; Homo sapiens, U2-OS cell): Cyclin B-Cdc2 complexes are maintained in an inactive state until the end of G2 by phosphorylation of the Thr14/Tyr15 residues. Around the time of nuclear translocation of the complex, these residues are dephosphorylated, resulting in the formation of an active cyclin B-Cdc2 complex (2). As mentioned, this dephosphorylation occurs by a Cdc25 protein phosphatase. Three Cdc25 family members have been identified to date, A, B and C, the last one being the active one at the onset of mitosis. The activity of Cdc25C itself can be enhanced through phosphorylation by cyclin B-Cdc2 (9, 10). Therefore, activation of cyclin B-Cdc2 has been proposed to result in an autocatalytic feedback loop to ensure rapid activation of these complexes at the G2/M transition

CyclinE/CDK2 (complex: CCNE2, CDK2) up-regulates CDC25C by phosphorylation at Ser214 (SRSGLYRsPSMPENL).
  Evidence (PMID 20530684; Homo sapiens, breast cancer cell): The cyclin e/cdk2 complex phosphorylates cdc25c on ser(214), leading to its premature activation, which coincides with higher cyclin b/cdk1 and polo-like kinase 1 (plk1) activities in an s-phase-enriched population that result in faster mitotic entry.

PIM1 (Serine/threonine-protein kinase pim-1) up-regulates the activity of CDC25C by phosphorylation.
  Evidence (PMID 16356754; Homo sapiens): First, Pim-1 activates the Cdc25C phosphatase directly through phosphorylation, very probably at the N-terminal part of the protein. We find that phosphorylation by Pim-1 enhances the phosphatase activity of Cdc25C and in transfected cells that are arrested in G2/M by bleomycin, Pim-1 can enhance progression into G1.

PLK1 (Serine/threonine-protein kinase PLK1) up-regulates CDC25C by phosphorylation at Ser198 (SDELMEFsLKDQEAK).
  Evidence (PMID 11897663; Homo sapiens): The nuclear accumulation of active m-phase promoting factor (mpf) during prophase is thought to be essential for coordinating m-phase events in vertebrate cells. The protein phosphatase cdc25c, an activator of mpf, enters the nucleus to keep mpf active in the nucleus during prophase. these results suggest that plk1 phosphorylates cdc25c on ser198 and regulates nuclear translocation of cdc25c during prophase.

PLK3 (Serine/threonine-protein kinase PLK3) up-regulates CDC25C by phosphorylation at Ser191 (EDQAEEIsDELMEFS), Ser198 (SDELMEFsLKDQEAK).
  Evidence (PMID 14968113; Homo sapiens): Cdc25c phosphorylation on serine 191 by plk3 promotes its nuclear translocation

PLK4 (Serine/threonine-protein kinase PLK4) up-regulates the quantity of CDC25C by phosphorylation.
  Evidence (PMID 35912011; Homo sapiens): Conclusion: PLK4 contributes to the formation of PGCCs by regulating the expression of CDC25C and is associated with the expression and subcellular location of CDC25C, pCDC25C-ser216 and pCDC25C-ser198. PLK4 could interact with CDC25C and promote CDC25C phosphorylation which was associated with the formation of PGCCs.

ATM (Serine-protein kinase ATM) down-regulates CDC25C (indirect).
  Evidence (PMID 10097108; Homo sapiens): Atm also contributes to the cdc25c activity, particularly in ir-damaged cells, by activating chk2.

BRSK1 (Serine/threonine-protein kinase BRSK1) down-regulates the activity of CDC25C by phosphorylation at Ser216 (SGLYRSPsMPENLNR).
  Evidence (PMID 15150265; Homo sapiens, HeLa cell): Overexpression of hssad1 resulted in an increased phosphorylation of cdc25c on ser-216 in vivo. Phosphorylation of cdc25 triggers cell-cycle arrest by the sequestration of cdc25 by 14-3-3

BRSK1 (Serine/threonine-protein kinase BRSK1) down-regulates CDC25C by phosphorylation at Ser216 (SGLYRSPsMPENLNR).
  Evidence (PMID 9543386; Homo sapiens): Overexpression of hssad1 resulted in an increased phosphorylation of cdc25c on ser-216 in vivo.Phosphorylation of cdc25 triggers cell-cycle arrest by the sequestration of cdc25 by 14-3-3

CDK1 (Cyclin-dependent kinase 1) down-regulates CDC25C by phosphorylation at Ser168 (SEMKYLGsPITTVPK).
  Evidence (PMID 8119945; Homo sapiens): Phosphorylation at thr-48, thr-67, ser-122, thr-130, ser-168 and ser-214 occurs at g2 and g2-m transition and is catalyzed by cdk1. Ser-168 phosphorylation levels are lower than those at the other 5 cdk1 sites. Phosphorylation by cdk1 leads to increased activity.
  Evidence (PMID 10037602; Homo sapiens): Phosphorylation at thr-48, thr-67, ser-122, thr-130, ser-168 and ser-214 occurs at g2 and g2-m transition and is catalyzed by cdk1. Ser-168 phosphorylation levels are lower than those at the other 5 cdk1 sites. Phosphorylation by cdk1 leads to increased activity.

CHEK1 (Serine/threonine-protein kinase Chk1) destabilizes CDC25C by phosphorylation at Ser216 (SGLYRSPsMPENLNR).
  Evidence (PMID 20068082; Homo sapiens): The signal for ubiquitination after uv and ir exposure is created by phosphorylation of cdc25a mediated by chk1 and chk2, respectively. Chk1 is a major kinase phosphorylating cdc25a (ser76/124) and cdc25c (ser216).

CHEK2 (Serine/threonine-protein kinase Chk2) down-regulates the activity of CDC25C by phosphorylation at Ser216 (SGLYRSPsMPENLNR).
  Evidence (PMID 12835754; Homo sapiens): Activated chk2 in turn phosphorylates cdc25c at serine-216 contributing to the g2/m checkpoints. Cds1 phosphorylates and inactivates cdc25 in vitro CDC25C is phosphorylated on Ser 216 throughout interphase, but not in mitosis. This creates a binding site for 14‐3‐3 proteins   It has been suggested that 14‐3‐3 protein binding is responsible for retaining Cdc25C in the cytoplasm during interphase, thereby contributing to the prevention of premature initiation of mitotic events

CSNK2A1 (Casein kinase II subunit alpha) down-regulates CDC25C by phosphorylation at Thr236 (VEKFKDNtIPDKVKK).
  Evidence (PMID 15064744; Homo sapiens): Inhibition of protein kinase ck2 enzyme activity in vivo resulted in an enhanced nuclear localization of cdc25c. Thus, phosphorylation of cdc25c at threonine 236 is an important signal for the retention of cdc25c in the cytoplasm

JNK (protein family: MAPK8, MAPK9, MAPK10) down-regulates CDC25C by phosphorylation.
  Evidence (PMID 20220133; Homo sapiens; inferred from 70% family members): Here we show that jnk directly phosphorylates cdc25c at serine 168 during g(2) phase of the cell cycle. Cdc25c phosphorylation by jnk negatively regulates its phosphatase activity and thereby cdk1 activation, enabling a timely control of mitosis onset.

MAPK10 (Mitogen-activated protein kinase 10) down-regulates CDC25C by phosphorylation at Ser168 (SEMKYLGsPITTVPK).
  Evidence (PMID 20220133; Homo sapiens): Here we show that jnk directly phosphorylates cdc25c at serine 168 during g(2) phase of the cell cycle. Cdc25c phosphorylation by jnk negatively regulates its phosphatase activity and thereby cdk1 activation, enabling a timely control of mitosis onset.

MAPK14 (Mitogen-activated protein kinase 14) down-regulates the activity of CDC25C by phosphorylation at Ser216 (SGLYRSPsMPENLNR).
  Evidence (PMID 9543386; in vitro): P38 binds and phosphorylates Cdc25B at serines 309 and 361, and Cdc25C at serine 216; phosphorylation of these residues is required for binding to 14-3-3 proteins.

MAPK8 (Mitogen-activated protein kinase 8) down-regulates CDC25C by phosphorylation at Ser168 (SEMKYLGsPITTVPK).
  Evidence (PMID 20220133; Homo sapiens): Here we show that jnk directly phosphorylates cdc25c at serine 168 during g(2) phase of the cell cycle. Cdc25c phosphorylation by jnk negatively regulates its phosphatase activity and thereby cdk1 activation, enabling a timely control of mitosis onset.

MAPK9 (Mitogen-activated protein kinase 9) down-regulates CDC25C by phosphorylation at Ser168 (SEMKYLGsPITTVPK).
  Evidence (PMID 20220133; Homo sapiens): Here we show that jnk directly phosphorylates cdc25c at serine 168 during g(2) phase of the cell cycle. Cdc25c phosphorylation by jnk negatively regulates its phosphatase activity and thereby cdk1 activation, enabling a timely control of mitosis onset.

MARK3 (MAP/microtubule affinity-regulating kinase 3) down-regulates the activity of CDC25C by phosphorylation at Ser216 (SGLYRSPsMPENLNR).
  Evidence (PMID 9543386; Chlorocebus aethiops): C-TAK1 protein kinase phosphorylates human Cdc25C on serine 216 and promotes 14-3-3 protein binding. Phosphorylation of serine 21 6 promotes 1 4-3-3 binding to Cdc25C and is inhibitory to Cdc25C function.

ROBO (protein family: ROBO4, ROBO3, ROBO2, ROBO1) down-regulates CDC25C by phosphorylation at Ser216 (SGLYRSPsMPENLNR).
  Evidence (PMID 15150265; Homo sapiens, HeLa cell, neuron, brain): P38 binds and phosphorylates cdc25-b and -c at serines 309 and 361 and at serine 216, respectively, and phosphorylation of these residues is required for binding to 14-3-3 proteinsphosphorylation of cdc25 triggers cell-cycle arrest by the sequestration of cdc25 by 14-3-3

SYK (Tyrosine-protein kinase SYK) down-regulates the activity of CDC25C by phosphorylation at Ser216 (SGLYRSPsMPENLNR).
  Evidence (PMID 25506060; Homo sapiens): SYK Phosphorylates CDC25C on Serine 216. We now provide new genetic and biochemical evidence that SYK is an inhibitor of CDC25C in B-lineage lymphoid cells as well as non lymphohematopoietic cells, that prevents premature entry into mitosis by phosphorylating CDC25C at S216 when G 2 checkpoint responses are activated.

p38 (protein family: MAPK13, MAPK12, MAPK11, MAPK14) down-regulates the activity of CDC25C by phosphorylation at Ser216 (SGLYRSPsMPENLNR).
  Evidence (PMID 11333986; Homo sapiens): P38 binds and phosphorylates cdc25-b and -c at serines 309 and 361 and at serine 216, respectively, and phosphorylation of these residues is required for binding to 14-3-3 proteins phosphorylation of cdc25 triggers cell-cycle arrest by the sequestration of cdc25 by 14-3-3

YWHAQ (14-3-3 protein theta) down-regulates CDC25C by relocalization.
  Evidence (PMID 20068082; Homo sapiens): Cdc25c: nuclear exclusion/cytoplasmic sequestration via binding to 14-3-3 proteins.

BRCA1 (Breast cancer type 1 susceptibility protein) destabilizes CDC25C by ubiquitination.
  Evidence (PMID 23246971; Homo sapiens): BRCA1 mediates cyclin B and Cdc25C ubiquitination. Thus, BRCA1 dependent proteasomal degradation of cyclin B and Cdc25C precede the subsequent BRCA1 dependent cell cycle arrest.

PKN1 (Serine/threonine-protein kinase N1) acts, with unknown effect, on CDC25C by phosphorylation at Ser216 (SGLYRSPsMPENLNR).
  Evidence (PMID 15791647; Homo sapiens, HeLa cell): A role for PKN1 in mediating arsenite-induced G(2)/M delay was supported by the finding that expression of a constitutively active form of PKN1 (PKN1AF3) in HeLa cells delayed the mitotic entry of cell cycle. Further experiments indicate that PKN1 directly phosphorylated serine 216 (Ser216) in Cdc25C, which then facilitated association between Cdc25C and 14-3-3.

PLK3 (Serine/threonine-protein kinase PLK3) acts, with unknown effect, on CDC25C by phosphorylation at Ser216 (SGLYRSPsMPENLNR).
  Evidence (PMID 10557092; in vitro): The physical association and phosphorylation of Cdc25C protein phosphatase by Prk.   Further studies reveal that His6-Prk phosphorylates Cdc25C on serine216, a residue also phosphorylated by Chk1 and Chk2. Together, these observations strongly suggest that Prk's role in mitosis is at least partly mediated through direct regulation of Cdc25C.